Recon3D: Transport, extracellular (part 4 of 22)
Organism: Homo sapiens
2851 reactions and 317 genes.

417. Amino Acid-Polyamine-Organocation (Apc) Tcdb:2.A.3.8.1
   L-Alanine [extracellular space] + L-Homoserine [cytosol] <=> L-Alanine [cytosol] + L-Homoserine [extracellular space]
   Genes: SLC7A5
   Evidence: PMID 14770309, 14770310

418. Amino Acid-Polyamine-Organocation (Apc) Tcdb:2.A.3.8.1
   L-Alanine [extracellular space] + L-Isoleucine [cytosol] <=> L-Alanine [cytosol] + L-Isoleucine [extracellular space]
   Genes: SLC7A5
   Evidence: PMID 14770309, 14770310

419. Y+Lat2 Utilized Transport
   Sodium [extracellular space] + L-Alanine [cytosol] + Glycine [extracellular space] => Sodium [cytosol] + L-Alanine [extracellular space] + Glycine [cytosol]
   Genes: SLC7A6
   Evidence: PMID 14770309, 14770310

420. L-Alanine/L-Threonine Na-Dependent Exchange (Ala-L In)
   Sodium [extracellular space] + L-Alanine [extracellular space] + L-Threonine [cytosol] => Sodium [cytosol] + L-Alanine [cytosol] + L-Threonine [extracellular space]
   Genes: SLC1A4 or SLC1A5
   Evidence: PMID 14530974
   Note: SAB  see Kanai and Hediger 2004 (2003), PMID 14530974

421. Y+Lat2 Utilized Transport
   Sodium [extracellular space] + L-Alanine [cytosol] + L-Methionine [extracellular space] => Sodium [cytosol] + L-Alanine [extracellular space] + L-Methionine [cytosol]
   Genes: SLC7A6
   Evidence: PMID 14770309, 14770310

422. Y+Lat2 Utilized Transport
   Sodium [extracellular space] + L-Alanine [extracellular space] + Glycine [cytosol] => Sodium [cytosol] + L-Alanine [cytosol] + Glycine [extracellular space]
   Genes: SLC7A6
   Evidence: PMID 14770309, 14770310

423. Y+Lat2 Utilized Transport
   Sodium [extracellular space] + L-Alanine [cytosol] + L-Tryptophan [extracellular space] => Sodium [cytosol] + L-Alanine [extracellular space] + L-Tryptophan [cytosol]
   Genes: SLC7A6
   Evidence: PMID 14770309, 14770310

424. Y+Lat2 Utilized Transport
   Sodium [extracellular space] + L-Alanine [extracellular space] + L-Methionine [cytosol] => Sodium [cytosol] + L-Alanine [cytosol] + L-Methionine [extracellular space]
   Genes: SLC7A6
   Evidence: PMID 14770309, 14770310

425. Y+Lat2 Utilized Transport
   Sodium [extracellular space] + L-Alanine [cytosol] + L-Phenylalanine [extracellular space] => Sodium [cytosol] + L-Alanine [extracellular space] + L-Phenylalanine [cytosol]
   Genes: SLC7A6
   Evidence: PMID 14770309, 14770310

426. Y+Lat2 Utilized Transport
   Sodium [extracellular space] + L-Alanine [extracellular space] + L-Tryptophan [cytosol] => Sodium [cytosol] + L-Alanine [cytosol] + L-Tryptophan [extracellular space]
   Genes: SLC7A6
   Evidence: PMID 14770309, 14770310

427. Y+Lat2 Utilized Transport
   Sodium [extracellular space] + L-Alanine [cytosol] + L-Tyrosine [extracellular space] => Sodium [cytosol] + L-Alanine [extracellular space] + L-Tyrosine [cytosol]
   Genes: SLC7A6
   Evidence: PMID 14770309, 14770310

428. Y+Lat2 Utilized Transport
   Sodium [extracellular space] + L-Alanine [extracellular space] + L-Phenylalanine [cytosol] => Sodium [cytosol] + L-Alanine [cytosol] + L-Phenylalanine [extracellular space]
   Genes: SLC7A6
   Evidence: PMID 14770309, 14770310

429. Y+Lat2 Utilized Transport
   Sodium [extracellular space] + L-Alanine [cytosol] + L-Leucine [extracellular space] => Sodium [cytosol] + L-Alanine [extracellular space] + L-Leucine [cytosol]
   Genes: SLC7A6
   Evidence: PMID 14770309, 14770310

430. Y+Lat2 Utilized Transport
   Sodium [extracellular space] + L-Alanine [extracellular space] + L-Tyrosine [cytosol] => Sodium [cytosol] + L-Alanine [cytosol] + L-Tyrosine [extracellular space]
   Genes: SLC7A6
   Evidence: PMID 14770309, 14770310

431. Y+Lat2 Utilized Transport
   Sodium [extracellular space] + L-Alanine [cytosol] + L-Proline [extracellular space] => Sodium [cytosol] + L-Alanine [extracellular space] + L-Proline [cytosol]
   Genes: SLC7A6
   Evidence: PMID 14770309, 14770310

432. Y+Lat2 Utilized Transport
   Sodium [extracellular space] + L-Alanine [extracellular space] + L-Leucine [cytosol] => Sodium [cytosol] + L-Alanine [cytosol] + L-Leucine [extracellular space]
   Genes: SLC7A6
   Evidence: PMID 14770309, 14770310

433. Y+Lat2 Utilized Transport
   Sodium [extracellular space] + L-Alanine [cytosol] + L-Valine [extracellular space] => Sodium [cytosol] + L-Alanine [extracellular space] + L-Valine [cytosol]
   Genes: SLC7A6
   Evidence: PMID 14770309, 14770310

434. Y+Lat2 Utilized Transport
   Sodium [extracellular space] + L-Alanine [extracellular space] + L-Proline [cytosol] => Sodium [cytosol] + L-Alanine [cytosol] + L-Proline [extracellular space]
   Genes: SLC7A6
   Evidence: PMID 14770309, 14770310

435. Y+Lat2 Utilized Transport
   Sodium [extracellular space] + L-Alanine [cytosol] + L-Homoserine [extracellular space] => Sodium [cytosol] + L-Alanine [extracellular space] + L-Homoserine [cytosol]
   Genes: SLC7A6
   Evidence: PMID 14770309, 14770310

436. Y+Lat2 Utilized Transport
   Sodium [extracellular space] + L-Alanine [extracellular space] + L-Valine [cytosol] => Sodium [cytosol] + L-Alanine [cytosol] + L-Valine [extracellular space]
   Genes: SLC7A6
   Evidence: PMID 14770309, 14770310

437. Y+Lat2 Utilized Transport
   Sodium [extracellular space] + L-Alanine [cytosol] + L-Isoleucine [extracellular space] => Sodium [cytosol] + L-Alanine [extracellular space] + L-Isoleucine [cytosol]
   Genes: SLC7A6
   Evidence: PMID 14770309, 14770310

438. Y+Lat2 Utilized Transport
   Sodium [extracellular space] + L-Alanine [extracellular space] + L-Homoserine [cytosol] => Sodium [cytosol] + L-Alanine [cytosol] + L-Homoserine [extracellular space]
   Genes: SLC7A6
   Evidence: PMID 14770309, 14770310

439. Amino Acid-Polyamine-Organocation (Apc) Tcdb:2.A.3.8.15
   L-Alanine [cytosol] + L-Lysine [extracellular space] => L-Alanine [extracellular space] + L-Lysine [cytosol]
   Genes: SLC7A9
   Evidence: PMID 14770309, 14770310

440. Y+Lat2 Utilized Transport
   Sodium [extracellular space] + L-Alanine [extracellular space] + L-Isoleucine [cytosol] => Sodium [cytosol] + L-Alanine [cytosol] + L-Isoleucine [extracellular space]
   Genes: SLC7A6
   Evidence: PMID 14770309, 14770310

441. Amino Acid-Polyamine-Organocation (Apc) Tcdb:2.A.3.8.15
   L-Alanine [cytosol] + L-Arginine [extracellular space] => L-Alanine [extracellular space] + L-Arginine [cytosol]
   Genes: SLC7A9
   Evidence: PMID 14770309, 14770310

442. Y+Lat2 Utilized Transport
   Sodium [extracellular space] + L-Alanine [extracellular space] + L-Lysine [cytosol] => Sodium [cytosol] + L-Alanine [cytosol] + L-Lysine [extracellular space]
   Genes: SLC7A6
   Evidence: PMID 14770309, 14770310

443. Amino Acid-Polyamine-Organocation (Apc) Tcdb:2.A.3.8.15
   L-Alanine [cytosol] + L-Histidine [extracellular space] => L-Alanine [extracellular space] + L-Histidine [cytosol]
   Genes: SLC7A9
   Evidence: PMID 14770309, 14770310

444. Y+Lat2 Utilized Transport
   Sodium [extracellular space] + L-Alanine [extracellular space] + L-Arginine [cytosol] => Sodium [cytosol] + L-Alanine [cytosol] + L-Arginine [extracellular space]
   Genes: SLC7A6
   Evidence: PMID 14770309, 14770310

445. Amino Acid-Polyamine-Organocation (Apc) Tcdb:2.A.3.8.15
   L-Alanine [cytosol] + L-Citrulline [extracellular space] => L-Alanine [extracellular space] + L-Citrulline [cytosol]
   Genes: SLC7A9
   Evidence: PMID 14770309, 14770310

446. Y+Lat2 Utilized Transport
   Sodium [extracellular space] + Ornithine [cytosol] + L-Alanine [extracellular space] => Sodium [cytosol] + L-Alanine [cytosol] + Ornithine [extracellular space]
   Genes: SLC7A6
   Evidence: PMID 14770309, 14770310

447. Hydrolysis of Alanylalanine
   H2O + D-Alanyl-D-Alanine <=> 2 L-Alanine  (cytosol)
   Genes: CNDP1 or CNDP2
   Evidence: PMID 6993048, 4919261, 20178671, 12473676
   Note: Dipeptides and tripeptides enter the brush border of the intestinal mucosal cells, where they are hydrolyzed to free amino acids, which are then transported into hepatic portal vein. Peptides entering by transcellular or paracellular mechanisms elicit allergic reactions to food (Robert K. Murray, David A. Bender, Kathleen M. Botham, Peter J. kennelly, Victor W. Rodwell, P. Anthony Weil (2009) 28th edition, Harpers illustrated biochemistry,Mc Graw Hill, page 462). formation and hydrolysis of diglycine is a reversible process (David L. Nelson, Michael M. Cox, Lehniniger principles of biochemistr

448. Transport of L-Cystine in Exchange of L-Alanine by B0, +At Transporter
   L-Alanine [cytosol] + L-Cystine [extracellular space] => L-Alanine [extracellular space] + L-Cystine [cytosol]
   Genes: SLC7A9 and SLC3A1
   Evidence: PMID 10958334, 19184091, 18195088, 11546643
   Note: sodium independant antiport transport system, exchanges di-basic amino acids into the cells and neutral amino acids out of the cell. Located on the apical surfaces of transporting epithelia. Cellular localization being small intestine, kidney (proximal tubule), lung, placenta, brain and thymus. Requires the heterodimerization with rBAT glycoprotein. (PMID: 10958334).

449. Y+Lat2 Utilized Transport
   Sodium [extracellular space] + L-Alanine [extracellular space] + L-Histidine [cytosol] => Sodium [cytosol] + L-Alanine [cytosol] + L-Histidine [extracellular space]
   Genes: SLC7A6
   Evidence: PMID 14770309, 14770310

450. Antiport of L-Ornithine and L-Alanine by B0, +At Transporter
   L-Alanine [cytosol] + Ornithine [extracellular space] => Ornithine [cytosol] + L-Alanine [extracellular space]
   Genes: SLC7A9 and SLC3A1
   Evidence: PMID 10958334, 19184091, 18195088, 11546643
   Note: sodium independant antiport transport system, exchanges di-basic amino acids into the cells and neutral amino acids out of the cell. Located on the apical surfaces of transporting epithelia. Cellular localization being small intestine, kidney (proximal tubule), lung, placenta, brain and thymus. Requires the heterodimerization with rBAT glycoprotein. (PMID: 10958334).

451. Y+Lat2 Utilized Transport
   Sodium [extracellular space] + L-Alanine [extracellular space] + L-Citrulline [cytosol] => Sodium [cytosol] + L-Alanine [cytosol] + L-Citrulline [extracellular space]
   Genes: SLC7A6
   Evidence: PMID 14770309, 14770310

452. Transport of Alanine via Pat4
   L-Alanine [extracellular space] <=> L-Alanine [cytosol]
   Genes: SLC36A4

453. L-Alanine Reversible Transport via Proton Symport
   H+ [extracellular space] + L-Alanine [extracellular space] <=> H+ [cytosol] + L-Alanine [cytosol]
   Genes: SLC36A2 or SLC36A1
   Evidence: PMID 11390972, 11959859

454. Amino Acid-Polyamine-Organocation (Apc) Tcdb:2.A.3.3.2
   L-Citrulline [cytosol] <=> L-Citrulline [extracellular space]
   Genes: SLC7A2
   Evidence: PMID 10049700, 10072483, 10391915, 10574970, 11004451, 11311135, 11389679, 11557028, 11564694, 11742812, 11827462, 12117417, 12824232, 12883891, 14574404, 14770310, 15465786, 16082501, 16288981, 17466261, 1904693, 4424190, 6432599, 7690540, 7718542, 9751058, 9759917, 9868191

455. Amino Acid-Polyamine-Organocation (Apc) Tcdb:2.A.3.8.15
   L-Citrulline [cytosol] + Ornithine [extracellular space] <=> Ornithine [cytosol] + L-Citrulline [extracellular space]
   Genes: SLC7A9
   Evidence: PMID 14770309, 14770310

456. Y+Lat2 Utilized Transport
   L-Lysine [extracellular space] + L-Citrulline [cytosol] <=> L-Lysine [cytosol] + L-Citrulline [extracellular space]
   Genes: SLC7A6
   Evidence: PMID 14770309, 14770310

457. Y+Lat2 Utilized Transport
   L-Arginine [extracellular space] + L-Citrulline [cytosol] <=> L-Arginine [cytosol] + L-Citrulline [extracellular space]
   Genes: SLC7A6
   Evidence: PMID 14770309, 14770310

458. Y+Lat2 Utilized Transport
   L-Arginine [extracellular space] + L-Histidine [cytosol] <=> L-Arginine [cytosol] + L-Histidine [extracellular space]
   Genes: SLC7A6
   Evidence: PMID 14770309, 14770310

459. Y+Lat2 Utilized Transport
   Sodium [extracellular space] + Glycine [extracellular space] + L-Arginine [cytosol] => Sodium [cytosol] + Glycine [cytosol] + L-Arginine [extracellular space]
   Genes: SLC7A6
   Evidence: PMID 14770309, 14770310

460. Arginine/Lysine Exchanger (Arg In)
   L-Lysine [cytosol] + L-Arginine [extracellular space] => L-Lysine [extracellular space] + L-Arginine [cytosol]
   Genes: SLC7A6 and SLC3A2
   Evidence: PMID 14770310
   Note: SAB  see PMID 14770310

461. Y+Lat2 Utilized Transport
   Sodium [extracellular space] + L-Glutamine [extracellular space] + L-Arginine [cytosol] => Sodium [cytosol] + L-Glutamine [cytosol] + L-Arginine [extracellular space]
   Genes: SLC7A6
   Evidence: PMID 14770309, 14770310

462. L-Arginine Transport in via Sodium Symport
   Sodium [extracellular space] + L-Arginine [extracellular space] => Sodium [cytosol] + L-Arginine [cytosol]
   Genes: SLC6A14
   Evidence: PMID 11133652, 12719981

463. Y+Lat2 Utilized Transport
   Sodium [extracellular space] + L-Serine [extracellular space] + L-Arginine [cytosol] => Sodium [cytosol] + L-Serine [cytosol] + L-Arginine [extracellular space]
   Genes: SLC7A6
   Evidence: PMID 14770309, 14770310

464. Amino Acid-Polyamine-Organocation (Apc) Tcdb:2.A.3.8.15
   Glycine [cytosol] + L-Arginine [extracellular space] => Glycine [extracellular space] + L-Arginine [cytosol]
   Genes: SLC7A9
   Evidence: PMID 14770309, 14770310

465. Y+Lat2 Utilized Transport
   Sodium [extracellular space] + L-Arginine [cytosol] + L-Methionine [extracellular space] => Sodium [cytosol] + L-Arginine [extracellular space] + L-Methionine [cytosol]
   Genes: SLC7A6
   Evidence: PMID 14770309, 14770310

466. Amino Acid-Polyamine-Organocation (Apc) Tcdb:2.A.3.8.15
   L-Glutamine [cytosol] + L-Arginine [extracellular space] => L-Glutamine [extracellular space] + L-Arginine [cytosol]
   Genes: SLC7A9
   Evidence: PMID 14770309, 14770310

467. Y+Lat2 Utilized Transport
   Sodium [extracellular space] + L-Arginine [cytosol] + L-Tryptophan [extracellular space] => Sodium [cytosol] + L-Arginine [extracellular space] + L-Tryptophan [cytosol]
   Genes: SLC7A6
   Evidence: PMID 14770309, 14770310

468. Amino Acid-Polyamine-Organocation (Apc) Tcdb:2.A.3.8.15
   L-Serine [cytosol] + L-Arginine [extracellular space] => L-Serine [extracellular space] + L-Arginine [cytosol]
   Genes: SLC7A9
   Evidence: PMID 14770309, 14770310

469. Y+Lat2 Utilized Transport
   Sodium [extracellular space] + L-Arginine [cytosol] + L-Phenylalanine [extracellular space] => Sodium [cytosol] + L-Arginine [extracellular space] + L-Phenylalanine [cytosol]
   Genes: SLC7A6
   Evidence: PMID 14770309, 14770310

470. Amino Acid-Polyamine-Organocation (Apc) Tcdb:2.A.3.8.15
   L-Arginine [extracellular space] + L-Methionine [cytosol] => L-Arginine [cytosol] + L-Methionine [extracellular space]
   Genes: SLC7A9
   Evidence: PMID 14770309, 14770310

471. Y+Lat2 Utilized Transport
   Sodium [extracellular space] + L-Arginine [cytosol] + L-Tyrosine [extracellular space] => Sodium [cytosol] + L-Arginine [extracellular space] + L-Tyrosine [cytosol]
   Genes: SLC7A6
   Evidence: PMID 14770309, 14770310

472. Amino Acid-Polyamine-Organocation (Apc) Tcdb:2.A.3.8.15
   L-Arginine [extracellular space] + L-Tryptophan [cytosol] => L-Arginine [cytosol] + L-Tryptophan [extracellular space]
   Genes: SLC7A9
   Evidence: PMID 14770309, 14770310

473. Y+Lat2 Utilized Transport
   Sodium [extracellular space] + L-Cysteine [extracellular space] + L-Arginine [cytosol] => Sodium [cytosol] + L-Cysteine [cytosol] + L-Arginine [extracellular space]
   Genes: SLC7A6
   Evidence: PMID 14770309, 14770310

474. Amino Acid-Polyamine-Organocation (Apc) Tcdb:2.A.3.8.15
   L-Arginine [extracellular space] + L-Phenylalanine [cytosol] => L-Arginine [cytosol] + L-Phenylalanine [extracellular space]
   Genes: SLC7A9
   Evidence: PMID 14770309, 14770310

475. Y+Lat2 Utilized Transport
   Sodium [extracellular space] + L-Arginine [cytosol] + L-Leucine [extracellular space] => Sodium [cytosol] + L-Arginine [extracellular space] + L-Leucine [cytosol]
   Genes: SLC7A6
   Evidence: PMID 14770309, 14770310

476. Amino Acid-Polyamine-Organocation (Apc) Tcdb:2.A.3.8.15
   L-Arginine [extracellular space] + L-Tyrosine [cytosol] => L-Arginine [cytosol] + L-Tyrosine [extracellular space]
   Genes: SLC7A9
   Evidence: PMID 14770309, 14770310

477. Y+Lat2 Utilized Transport
   Sodium [extracellular space] + L-Arginine [cytosol] + L-Proline [extracellular space] => Sodium [cytosol] + L-Arginine [extracellular space] + L-Proline [cytosol]
   Genes: SLC7A6
   Evidence: PMID 14770309, 14770310

478. Amino Acid-Polyamine-Organocation (Apc) Tcdb:2.A.3.8.15
   L-Cysteine [cytosol] + L-Arginine [extracellular space] => L-Cysteine [extracellular space] + L-Arginine [cytosol]
   Genes: SLC7A9
   Evidence: PMID 14770309, 14770310

479. Y+Lat2 Utilized Transport
   Sodium [extracellular space] + L-Asparagine [extracellular space] + L-Arginine [cytosol] => Sodium [cytosol] + L-Asparagine [cytosol] + L-Arginine [extracellular space]
   Genes: SLC7A6
   Evidence: PMID 14770309, 14770310

480. Amino Acid-Polyamine-Organocation (Apc) Tcdb:2.A.3.8.15
   L-Arginine [extracellular space] + L-Leucine [cytosol] => L-Arginine [cytosol] + L-Leucine [extracellular space]
   Genes: SLC7A9
   Evidence: PMID 14770309, 14770310

481. Y+Lat2 Utilized Transport
   Sodium [extracellular space] + L-Arginine [cytosol] + L-Valine [extracellular space] => Sodium [cytosol] + L-Arginine [extracellular space] + L-Valine [cytosol]
   Genes: SLC7A6
   Evidence: PMID 14770309, 14770310

482. Amino Acid-Polyamine-Organocation (Apc) Tcdb:2.A.3.8.15
   L-Arginine [extracellular space] + L-Proline [cytosol] => L-Arginine [cytosol] + L-Proline [extracellular space]
   Genes: SLC7A9
   Evidence: PMID 14770309, 14770310

483. Y+Lat2 Utilized Transport
   Sodium [extracellular space] + L-Threonine [extracellular space] + L-Arginine [cytosol] => Sodium [cytosol] + L-Threonine [cytosol] + L-Arginine [extracellular space]
   Genes: SLC7A6
   Evidence: PMID 14770309, 14770310

484. Amino Acid-Polyamine-Organocation (Apc) Tcdb:2.A.3.8.15
   L-Asparagine [cytosol] + L-Arginine [extracellular space] => L-Asparagine [extracellular space] + L-Arginine [cytosol]
   Genes: SLC7A9
   Evidence: PMID 14770309, 14770310

485. Y+Lat2 Utilized Transport
   Sodium [extracellular space] + L-Arginine [cytosol] + L-Homoserine [extracellular space] => Sodium [cytosol] + L-Arginine [extracellular space] + L-Homoserine [cytosol]
   Genes: SLC7A6
   Evidence: PMID 14770309, 14770310

486. Amino Acid-Polyamine-Organocation (Apc) Tcdb:2.A.3.8.15
   L-Arginine [extracellular space] + L-Valine [cytosol] => L-Arginine [cytosol] + L-Valine [extracellular space]
   Genes: SLC7A9
   Evidence: PMID 14770309, 14770310

487. Y+Lat2 Utilized Transport
   Sodium [extracellular space] + L-Arginine [cytosol] + L-Isoleucine [extracellular space] => Sodium [cytosol] + L-Arginine [extracellular space] + L-Isoleucine [cytosol]
   Genes: SLC7A6
   Evidence: PMID 14770309, 14770310

488. Amino Acid-Polyamine-Organocation (Apc) Tcdb:2.A.3.8.15
   L-Threonine [cytosol] + L-Arginine [extracellular space] => L-Threonine [extracellular space] + L-Arginine [cytosol]
   Genes: SLC7A9
   Evidence: PMID 14770309, 14770310

489. Transport of Alanine by Y+Lat1 Or Y+Lat2 with Symporter of H
   H+ [extracellular space] + L-Alanine [extracellular space] + L-Arginine [cytosol] => H+ [cytosol] + L-Alanine [cytosol] + L-Arginine [extracellular space]
   Genes: (SLC3A2 and SLC7A6) or (SLC7A7 and SLC3A2)
   Evidence: PMID 11546643, 18195088
   Note: y+LAT1 and y+LAT2 transporters requires CD98 for sequesterization to the plasma membrane. Acts as an amino acid exchanger, with influx of neutral aminoa acids and efflux of cationic amino acid, requires Na+ for optimal activity. Can also operate with H+ in absence of Na+ (PMID: 11546643).

490. Amino Acid-Polyamine-Organocation (Apc) Tcdb:2.A.3.8.15
   L-Arginine [extracellular space] + L-Homoserine [cytosol] => L-Arginine [cytosol] + L-Homoserine [extracellular space]
   Genes: SLC7A9
   Evidence: PMID 14770309, 14770310

491. Transport of Glutamine by Y+Lat1 Or Y+Lat2 with Symporter of H
   H+ [extracellular space] + L-Glutamine [extracellular space] + L-Arginine [cytosol] => H+ [cytosol] + L-Glutamine [cytosol] + L-Arginine [extracellular space]
   Genes: (SLC3A2 and SLC7A6) or (SLC7A7 and SLC3A2)
   Evidence: PMID 11546643, 18195088
   Note: y+LAT1 and y+LAT2 transporters requires CD98 for sequesterization to the plasma membrane. Acts as an amino acid exchanger, with influx of neutral aminoa acids and efflux of cationic amino acid, requires Na+ for optimal activity. Can also operate with H+ in absence of Na+ (PMID: 11546643).

492. Amino Acid-Polyamine-Organocation (Apc) Tcdb:2.A.3.8.15
   L-Arginine [extracellular space] + L-Isoleucine [cytosol] => L-Arginine [cytosol] + L-Isoleucine [extracellular space]
   Genes: SLC7A9
   Evidence: PMID 14770309, 14770310

493. Transport of L-Histidine by Y+Lat1 Or Y+Lat2 Transporters
   Sodium [extracellular space] + L-Arginine [cytosol] + L-Histidine [extracellular space] => Sodium [cytosol] + L-Arginine [extracellular space] + L-Histidine [cytosol]
   Genes: (SLC3A2 and SLC7A6) or (SLC7A7 and SLC3A2)
   Evidence: PMID 11546643, 18195088
   Note: y+LAT1 and y+LAT2 transporters requires CD98 for sequesterization to the plasma membrane. Acts as an amino acid exchanger, with influx of neutral aminoa acids and efflux of cationic amino acid, requires Na+ for optimal activity. Can also operate with H+ in absence of Na+ (PMID: 11546643).

494. Transport of L-Arginine by Atb0 Transporter
   2 Sodium [extracellular space] + L-Arginine [extracellular space] + Chloride [extracellular space] => 2 Sodium [cytosol] + L-Arginine [cytosol] + Chloride [cytosol]
   Genes: SLC6A14
   Evidence: PMID 18195088
   Note: ATB0 is both sodium and chloride coupled, with reaction stoichiometry 2Na+:1cl:1amino acid. The transporter is localted in the intestine, has a broad substrate specificity (both neutral and cationic amino acids), but is not involved in the transport of aspartate, glutamate and proline (PMID:18195088).

495. Transport of Histidine by Y+Lat1 Or Y+Lat2 with Symporter of H
   H+ [extracellular space] + L-Arginine [cytosol] + L-Histidine [extracellular space] => H+ [cytosol] + L-Arginine [extracellular space] + L-Histidine [cytosol]
   Genes: (SLC3A2 and SLC7A6) or (SLC7A7 and SLC3A2)
   Evidence: PMID 11546643, 18195088
   Note: y+LAT1 and y+LAT2 transporters requires CD98 for sequesterization to the plasma membrane. Acts as an amino acid exchanger, with influx of neutral aminoa acids and efflux of cationic amino acid, requires Na+ for optimal activity. Can also operate with H+ in absence of Na+ (PMID: 11546643).

496. Arginine Transport by B0At3
   Sodium [extracellular space] + L-Arginine [extracellular space] + Chloride [extracellular space] => Sodium [cytosol] + L-Arginine [cytosol] + Chloride [cytosol]
   Genes: SLC6A18 and CLTRN

497. Transport of Leucine by Y+Lat1 Or Y+Lat2 with Symporter of H
   H+ [extracellular space] + L-Arginine [cytosol] + L-Leucine [extracellular space] => H+ [cytosol] + L-Arginine [extracellular space] + L-Leucine [cytosol]
   Genes: (SLC3A2 and SLC7A6) or (SLC7A7 and SLC3A2)
   Evidence: PMID 11546643, 18195088
   Note: y+LAT1 and y+LAT2 transporters requires CD98 for sequesterization to the plasma membrane. Acts as an amino acid exchanger, with influx of neutral aminoa acids and efflux of cationic amino acid, requires Na+ for optimal activity. Can also operate with H+ in absence of Na+ (PMID: 11546643).

498. L-Arginine Transport via Diffusion
   L-Arginine [extracellular space] <=> L-Arginine [cytosol]
   Genes: SLC7A1 or SLC7A2 or SLC7A3
   Evidence: PMID 21749716
   Note: taken from RBC model

499. Transport of Methionine by Y+Lat1 Or Y+Lat2 with Symporter of H
   H+ [extracellular space] + L-Arginine [cytosol] + L-Methionine [extracellular space] => H+ [cytosol] + L-Arginine [extracellular space] + L-Methionine [cytosol]
   Genes: (SLC3A2 and SLC7A6) or (SLC7A7 and SLC3A2)
   Evidence: PMID 11546643, 18195088
   Note: y+LAT1 and y+LAT2 transporters requires CD98 for sequesterization to the plasma membrane. Acts as an amino acid exchanger, with influx of neutral aminoa acids and efflux of cationic amino acid, requires Na+ for optimal activity. Can also operate with H+ in absence of Na+ (PMID: 11546643).

500. Y+Lat2 Utilized Transport
   Ornithine [cytosol] + L-Arginine [extracellular space] <=> L-Arginine [cytosol] + Ornithine [extracellular space]
   Genes: SLC7A6
   Evidence: PMID 14770309, 14770310

501. Transport of Phenylalanine by Y+Lat1 Or Y+Lat2 with Symport of H
   H+ [extracellular space] + L-Arginine [cytosol] + L-Phenylalanine [extracellular space] => H+ [cytosol] + L-Arginine [extracellular space] + L-Phenylalanine [cytosol]
   Genes: (SLC3A2 and SLC7A6) or (SLC7A7 and SLC3A2)
   Evidence: PMID 11546643, 18195088
   Note: y+LAT1 and y+LAT2 transporters requires CD98 for sequesterization to the plasma membrane. Acts as an amino acid exchanger, with influx of neutral aminoa acids and efflux of cationic amino acid, requires Na+ for optimal activity. Can also operate with H+ in absence of Na+ (PMID: 11546643).

502. Putrescine Export via Putrescine/Arginine Exchanger, EC 3.6.3.44
   L-Arginine [extracellular space] + Putrescine [cytosol] => L-Arginine [cytosol] + Putrescine [extracellular space]
   Genes: SLC3A2 and SLC7A7
   Note: diamine/arginine exporter in colon cells (demonstrated for putrescine, probable mechanism = putrescine/arginine antiport)

503. Diffusion of Putriscine into the Endothelial Cells
   Putrescine [extracellular space] <=> Putrescine [cytosol]
   Evidence: PMID 9505881, 11564949
   Note: putriscine uptake by the cells via passive diffusion, reported to be more rapid at the basolateral side.

504. Transport by Y+Lat-2 into Extracellular Space
   L-Arginine [extracellular space] + N(1)-Acetylspermidine [cytosol] => L-Arginine [cytosol] + N(1)-Acetylspermidine [extracellular space]
   Genes: SLC7A6 and SLC3A2
   Evidence: PMID 18660501
   Note: Transport by DAX, which is a heterodimer composed of SLC3A2 and a y+ LAT light chain

505. Transport of L-Phenylalanine  via Diffusion
   L-Phenylalanine [extracellular space] <=> L-Phenylalanine [cytosol]
   Genes: SLC16A10 or SLC43A2 or SLC43A1
   Evidence: PMID 11827462, 14624363, 15659399

506. Amino Acid-Polyamine-Organocation (Apc) Tcdb:2.A.3.8.1
   Glycine [extracellular space] + L-Phenylalanine [cytosol] <=> Glycine [cytosol] + L-Phenylalanine [extracellular space]
   Genes: SLC7A5
   Evidence: PMID 14770309, 14770310

507. D-Alanine/Glycine Reversible Antiport
   D-Alanine [extracellular space] + Glycine [cytosol] <=> D-Alanine [cytosol] + Glycine [extracellular space]
   Genes: SLC7A10 and SLC3A2
   Evidence: PMID 10734121, 10863037, 14770310

508. L-Alanine/Glutamine Reversible Antiport
   D-Alanine [extracellular space] + L-Glutamine [cytosol] <=> D-Alanine [cytosol] + L-Glutamine [extracellular space]
   Genes: SLC7A10 and SLC3A2
   Evidence: PMID 10734121, 10863037, 14770310

509. D-Alanine Transport via Proton Symport
   H+ [extracellular space] + D-Alanine [extracellular space] <=> H+ [cytosol] + D-Alanine [cytosol]
   Genes: SLC36A1
   Evidence: PMID 11390972, 11959859

510. Secretion of D-Alanine
   D-Alanine [cytosol] => D-Alanine [extracellular space]
   Note: no specific transporter for exit of D-alanine could be found, so diffusion mechanism is assumed.

511. L-Cysteine/L-Glutamine Reversible Exchanger
   L-Cysteine [extracellular space] + L-Glutamine [cytosol] <=> L-Cysteine [cytosol] + L-Glutamine [extracellular space]
   Genes: (SLC3A2 and SLC7A10) or (SLC7A5 and SLC3A2)
   Evidence: PMID 10734121, 10863037, 14770310

512. L-Cysteine/L-Asparagine Na-Dependent Exchange (Asn-L In)
   Sodium [extracellular space] + L-Asparagine [extracellular space] + L-Cysteine [cytosol] => Sodium [cytosol] + L-Asparagine [cytosol] + L-Cysteine [extracellular space]
   Genes: SLC1A5
   Evidence: PMID 14530974
   Note: SAB  see Kanai and Hediger 2004 (2003), PMID 14530974

513. Asparagine Transport (Na, H Coupled)
   H+ [cytosol] + 2 Sodium [extracellular space] + L-Asparagine [extracellular space] <=> H+ [extracellular space] + 2 Sodium [cytosol] + L-Asparagine [cytosol]
   Genes: SLC38A5 or SLC38A3
   Evidence: PMID 10823827, 12845534
   Note: SAB based om PMID 10823827

514. L-Cysteine/L-Asparagine Na-Dependent Exchange (Cys-L In)
   Sodium [extracellular space] + L-Asparagine [cytosol] + L-Cysteine [extracellular space] => Sodium [cytosol] + L-Asparagine [extracellular space] + L-Cysteine [cytosol]
   Genes: SLC1A5
   Evidence: PMID 14530974
   Note: SAB  see Kanai and Hediger 2004 (2003), PMID 14530974

515. L-Glutamine/L-Asparagine Na-Dependent Exchange (Asn-L In)
   Sodium [extracellular space] + L-Asparagine [extracellular space] + L-Glutamine [cytosol] => Sodium [cytosol] + L-Asparagine [cytosol] + L-Glutamine [extracellular space]
   Genes: SLC1A5
   Evidence: PMID 14530974
   Note: SAB  see Kanai and Hediger 2004 (2003), PMID 14530974

516. L-Glutamine/L-Asparagine Na-Dependent Exchange (Gln-L In)
   Sodium [extracellular space] + L-Asparagine [cytosol] + L-Glutamine [extracellular space] => Sodium [cytosol] + L-Asparagine [extracellular space] + L-Glutamine [cytosol]
   Genes: SLC1A5
   Evidence: PMID 14530974
   Note: SAB  see Kanai and Hediger 2004 (2003), PMID 14530974

517. L-Serine/L-Asparagine Na-Dependent Exchange (Asn-L In)
   Sodium [extracellular space] + L-Asparagine [extracellular space] + L-Serine [cytosol] => Sodium [cytosol] + L-Asparagine [cytosol] + L-Serine [extracellular space]
   Genes: SLC1A5
   Evidence: PMID 14530974
   Note: SAB  see Kanai and Hediger 2004 (2003), PMID 14530974

518. L-Serine/L-Asparagine Na-Dependent Exchange (Ser-L In)
   Sodium [extracellular space] + L-Asparagine [cytosol] + L-Serine [extracellular space] => Sodium [cytosol] + L-Asparagine [extracellular space] + L-Serine [cytosol]
   Genes: SLC1A5
   Evidence: PMID 14530974
   Note: SAB  see Kanai and Hediger 2004 (2003), PMID 14530974

519. L-Asparagine Transport in via Sodium Symport
   Sodium [extracellular space] + L-Asparagine [extracellular space] => Sodium [cytosol] + L-Asparagine [cytosol]
   Genes: SLC38A1 or SLC6A14 or SLC38A2 or SLC38A4 or (SLC6A19 and CLTRN) or (SLC6A19 and ACE2)
   Evidence: PMID 10747860, 10891391, 10930503, 11325958, 11342143, 11414754

520. L-Threonine/L-Asparagine Na-Dependent Exchange (Thr-L In)
   Sodium [extracellular space] + L-Asparagine [cytosol] + L-Threonine [extracellular space] => Sodium [cytosol] + L-Asparagine [extracellular space] + L-Threonine [cytosol]
   Genes: SLC1A5
   Evidence: PMID 14530974
   Note: SAB  see Kanai and Hediger 2004 (2003), PMID 14530974

521. L-Threonine/L-Asparagine Na-Dependent Exchange (Asn-L In)
   Sodium [extracellular space] + L-Asparagine [extracellular space] + L-Threonine [cytosol] => Sodium [cytosol] + L-Asparagine [cytosol] + L-Threonine [extracellular space]
   Genes: SLC1A5
   Evidence: PMID 14530974
   Note: SAB  see Kanai and Hediger 2004 (2003), PMID 14530974

522. Amino Acid-Polyamine-Organocation (Apc) Tcdb:2.A.3.8.1
   L-Asparagine [cytosol] + Glycine [extracellular space] <=> L-Asparagine [extracellular space] + Glycine [cytosol]
   Genes: SLC7A5
   Evidence: PMID 14770309, 14770310

523. Amino Acid-Polyamine-Organocation (Apc) Tcdb:2.A.3.8.1
   L-Asparagine [cytosol] + L-Glutamine [extracellular space] <=> L-Asparagine [extracellular space] + L-Glutamine [cytosol]
   Genes: SLC7A5
   Evidence: PMID 14770309, 14770310

524. Amino Acid-Polyamine-Organocation (Apc) Tcdb:2.A.3.8.1
   L-Asparagine [cytosol] + L-Serine [extracellular space] <=> L-Asparagine [extracellular space] + L-Serine [cytosol]
   Genes: SLC7A5
   Evidence: PMID 14770309, 14770310

525. Amino Acid-Polyamine-Organocation (Apc) Tcdb:2.A.3.8.1
   L-Asparagine [cytosol] + L-Methionine [extracellular space] <=> L-Asparagine [extracellular space] + L-Methionine [cytosol]
   Genes: SLC7A5
   Evidence: PMID 14770309, 14770310

526. Amino Acid-Polyamine-Organocation (Apc) Tcdb:2.A.3.8.1
   L-Asparagine [cytosol] + L-Tryptophan [extracellular space] <=> L-Asparagine [extracellular space] + L-Tryptophan [cytosol]
   Genes: SLC7A5
   Evidence: PMID 14770309, 14770310

527. Amino Acid-Polyamine-Organocation (Apc) Tcdb:2.A.3.8.1
   L-Asparagine [cytosol] + L-Phenylalanine [extracellular space] <=> L-Asparagine [extracellular space] + L-Phenylalanine [cytosol]
   Genes: SLC7A5
   Evidence: PMID 14770309, 14770310

528. Amino Acid-Polyamine-Organocation (Apc) Tcdb:2.A.3.8.1
   L-Asparagine [cytosol] + L-Tyrosine [extracellular space] <=> L-Asparagine [extracellular space] + L-Tyrosine [cytosol]
   Genes: SLC7A5
   Evidence: PMID 14770309, 14770310

529. Amino Acid-Polyamine-Organocation (Apc) Tcdb:2.A.3.8.1
   L-Asparagine [cytosol] + L-Cysteine [extracellular space] <=> L-Asparagine [extracellular space] + L-Cysteine [cytosol]
   Genes: SLC7A5
   Evidence: PMID 14770309, 14770310

530. Amino Acid-Polyamine-Organocation (Apc) Tcdb:2.A.3.8.1
   L-Asparagine [cytosol] + L-Leucine [extracellular space] <=> L-Asparagine [extracellular space] + L-Leucine [cytosol]
   Genes: SLC7A5
   Evidence: PMID 14770309, 14770310

531. Amino Acid-Polyamine-Organocation (Apc) Tcdb:2.A.3.8.1
   L-Asparagine [cytosol] + L-Proline [extracellular space] <=> L-Asparagine [extracellular space] + L-Proline [cytosol]
   Genes: SLC7A5
   Evidence: PMID 14770309, 14770310

532. Amino Acid-Polyamine-Organocation (Apc) Tcdb:2.A.3.8.1
   L-Asparagine [extracellular space] + L-Valine [cytosol] <=> L-Asparagine [cytosol] + L-Valine [extracellular space]
   Genes: SLC7A5
   Evidence: PMID 14770309, 14770310

533. Amino Acid-Polyamine-Organocation (Apc) Tcdb:2.A.3.8.1
   L-Asparagine [extracellular space] + L-Threonine [cytosol] <=> L-Asparagine [cytosol] + L-Threonine [extracellular space]
   Genes: SLC7A5
   Evidence: PMID 14770309, 14770310

534. Amino Acid-Polyamine-Organocation (Apc) Tcdb:2.A.3.8.1
   L-Asparagine [extracellular space] + L-Homoserine [cytosol] <=> L-Asparagine [cytosol] + L-Homoserine [extracellular space]
   Genes: SLC7A5
   Evidence: PMID 14770309, 14770310

535. Amino Acid-Polyamine-Organocation (Apc) Tcdb:2.A.3.8.1
   L-Asparagine [extracellular space] + L-Isoleucine [cytosol] <=> L-Asparagine [cytosol] + L-Isoleucine [extracellular space]
   Genes: SLC7A5
   Evidence: PMID 14770309, 14770310

536. Y+Lat2 Utilized Transport
   Sodium [extracellular space] + L-Asparagine [cytosol] + Glycine [extracellular space] => Sodium [cytosol] + L-Asparagine [extracellular space] + Glycine [cytosol]
   Genes: SLC7A6
   Evidence: PMID 14770309, 14770310

537. Y+Lat2 Utilized Transport
   Sodium [extracellular space] + L-Asparagine [extracellular space] + Glycine [cytosol] => Sodium [cytosol] + L-Asparagine [cytosol] + Glycine [extracellular space]
   Genes: SLC7A6
   Evidence: PMID 14770309, 14770310

538. Y+Lat2 Utilized Transport
   Sodium [extracellular space] + L-Asparagine [cytosol] + L-Methionine [extracellular space] => Sodium [cytosol] + L-Asparagine [extracellular space] + L-Methionine [cytosol]
   Genes: SLC7A6
   Evidence: PMID 14770309, 14770310

539. Y+Lat2 Utilized Transport
   Sodium [extracellular space] + L-Asparagine [extracellular space] + L-Methionine [cytosol] => Sodium [cytosol] + L-Asparagine [cytosol] + L-Methionine [extracellular space]
   Genes: SLC7A6
   Evidence: PMID 14770309, 14770310

540. Y+Lat2 Utilized Transport
   Sodium [extracellular space] + L-Asparagine [cytosol] + L-Tryptophan [extracellular space] => Sodium [cytosol] + L-Asparagine [extracellular space] + L-Tryptophan [cytosol]
   Genes: SLC7A6
   Evidence: PMID 14770309, 14770310

541. Y+Lat2 Utilized Transport
   Sodium [extracellular space] + L-Asparagine [extracellular space] + L-Tryptophan [cytosol] => Sodium [cytosol] + L-Asparagine [cytosol] + L-Tryptophan [extracellular space]
   Genes: SLC7A6
   Evidence: PMID 14770309, 14770310

542. Y+Lat2 Utilized Transport
   Sodium [extracellular space] + L-Asparagine [cytosol] + L-Phenylalanine [extracellular space] => Sodium [cytosol] + L-Asparagine [extracellular space] + L-Phenylalanine [cytosol]
   Genes: SLC7A6
   Evidence: PMID 14770309, 14770310

543. Y+Lat2 Utilized Transport
   Sodium [extracellular space] + L-Asparagine [extracellular space] + L-Phenylalanine [cytosol] => Sodium [cytosol] + L-Asparagine [cytosol] + L-Phenylalanine [extracellular space]
   Genes: SLC7A6
   Evidence: PMID 14770309, 14770310

544. Y+Lat2 Utilized Transport
   Sodium [extracellular space] + L-Asparagine [cytosol] + L-Tyrosine [extracellular space] => Sodium [cytosol] + L-Asparagine [extracellular space] + L-Tyrosine [cytosol]
   Genes: SLC7A6
   Evidence: PMID 14770309, 14770310

545. Y+Lat2 Utilized Transport
   Sodium [extracellular space] + L-Asparagine [extracellular space] + L-Tyrosine [cytosol] => Sodium [cytosol] + L-Asparagine [cytosol] + L-Tyrosine [extracellular space]
   Genes: SLC7A6
   Evidence: PMID 14770309, 14770310

546. Y+Lat2 Utilized Transport
   Sodium [extracellular space] + L-Asparagine [cytosol] + L-Leucine [extracellular space] => Sodium [cytosol] + L-Asparagine [extracellular space] + L-Leucine [cytosol]
   Genes: SLC7A6
   Evidence: PMID 14770309, 14770310